Qsox1 (MGI:MGI:1330818)
Organism: Mus musculus
Type: Gene Ontology causal activity model

Annotated activities:
- Qsox1 has flavin-dependent sulfhydryl oxidase activity [sequence orthology: PMID 12176051]
Other statements:
- Qsox1 (located in Golgi apparatus) [sequence orthology: PMID 12176051]
- Qsox1 (located in endoplasmic reticulum) [sequence orthology: PMID 12176051]